Type: synthetic organic

Targets:
1. colony stimulating factor 1 receptor [CSF1R] (inhibitor, inhibition; pIC50 8.7; human)
2. neurotrophic receptor tyrosine kinase 1 [NTRK1] (inhibitor, inhibition; pIC50 9.5; human)
3. neurotrophic receptor tyrosine kinase 2 [NTRK2] (inhibitor, inhibition; pIC50 10.0; human)
4. neurotrophic receptor tyrosine kinase 3 [NTRK3] (inhibitor, inhibition; pIC50 9.3; human)

Ligand: GR-389988